Olfr860 (MGI:MGI:3030694)
Organism: Mus musculus
Type: Gene Ontology causal activity model

Annotated activities:
- Or7e169 acts causally upstream of or within sensory perception of smell [sequence alignment: PMID 14611657]
- Or7e169 acts causally upstream of or within G protein-coupled receptor signaling pathway [sequence alignment: PMID 14611657]
- Or7e169 has olfactory receptor activity [sequence alignment: PMID 14611657]
Other statements:
- Or7e169 (located in membrane) [sequence alignment: PMID 14611657]